MIBiG BGC0000405: δ-(L-α-aminoadipyl)-L-cysteine-D-valine, isopenicillin N, benzylpenicillin, phenoxymethylpenicillin

Organism: Penicillium chrysogenum (NCBI taxon 5076)
Biosynthetic class: NRPS, Type I (release by macrolactamization)
Locus: EF601124.1. Evidence linking the locus to the compound: Enzymatic assays
Annotation: completeness complete, quality questionable.

Compounds
δ-(L-α-aminoadipyl)-L-cysteine-D-valine: C14H24N3O6S-, 362.1391 Da; SMILES CC(C)[C@@H](NC(=O)[C@H](CS)NC(=O)CCC[C@H]([NH3+])C([O-])=O)C([O-])=O; database ids chebi:58572
isopenicillin N: C14H21N3O6S, 359.1151 Da; SMILES [H][C@]12SC(C)(C)[C@@H](N1C(=O)[C@H]2NC(=O)CCC[C@H](N)C(O)=O)C(O)=O; bioactivity: antibacterial; database ids chebi:18165
benzylpenicillin: C16H17N2NaO4S, 356.0807 Da; SMILES [Na+].[H][C@]12SC(C)(C)[C@@H](N1C(=O)[C@H]2NC(=O)Cc1ccccc1)C([O-])=O; bioactivity: antibacterial; database ids chebi:51765
phenoxymethylpenicillin: C16H18N2O5S, 350.4000 Da; bioactivity: antibacterial; database ids chembl:CHEMBL615

Genes, in cluster order
ABR12607.1 (529 aa, - strand): isoamyl alcohol oxidase. predicted role: biosynthetic, additional
ABR12608.1 (220 aa, - strand): hypothetical protein
ABR12609.1 (396 aa, - strand): hypothetical protein
ABR12610.1 (511 aa, + strand): hypothetical protein
ABR12611.1 (783 aa, + strand): hypothetical protein
ABR12612.1 (295 aa, + strand): hypothetical protein
ABR12613.1 (626 aa, - strand): hypothetical protein
ABR12614.1 (700 aa, - strand): hypothetical protein. predicted role: biosynthetic, additional; domains Peptidase_S41
pcbAB (ABR12615.1; 3791 aa, - strand): ACV synthetase. role: scaffold biosynthesis (shown by activity assay); mutant: no penicillin production; domain order AMP-binding - PCP - Condensation_DCL - AMP-binding - PCP - Condensation_LCL - AMP-binding - PCP - Epimerization - Thioesterase
pcbC (ABR12616.1; 331 aa, + strand): IPN synthase. role: tailoring (shown by activity assay); mutant: accumulation of ACV tripeptide; domains 2OG-FeII_Oxy
penDE (ABR12617.1; 357 aa, + strand): IPN:acyltransferase. role: tailoring (shown by activity assay); mutant: accumulation of isopenicillin N
ABR12618.1 (259 aa, - strand): probable oxidoreductase. predicted role: biosynthetic, additional; domains DAO
ABR12619.1 (451 aa, + strand): hypothetical protein
ABR12620.1 (154 aa, + strand): hypothetical protein
ABR12621.1 (207 aa, + strand): hypothetical protein
erg25 (ABR12622.1; 322 aa, - strand): C4-methylsterol oxidase

Assembly line
Module 0 on pcbAB (NRPS type1): adenylation selecting 2-aminoadipic acid [ACVS assay [doi:10.1016/j.fgb.2007.03.008]]
Module 1 on pcbAB (NRPS type1): condensation (DCL) - adenylation selecting cysteine [ACVS assay [doi:10.1016/j.fgb.2007.03.008]]
Module 2 on pcbAB (NRPS type1): condensation (LCL) - adenylation selecting valine [ACVS assay [doi:10.1016/j.fgb.2007.03.008]] - epimerase

References: PMID 1368505, PMID 2129535, PMID 7597101, PMID 11180058, PMID 17548217, PMID 20851974, PMID 18820685, doi:10.1016/j.fgb.2007.03.008